Organism: Burkholderia pseudomallei (strain K96243)

Sub-pathway: L-methionine from L-homocysteine (MetE route)
Step 1 of 1: 5-methyltetrahydropteroyltriglutamate--homocysteine methyltransferase, gene metE (BPSL2545), UniProt Q63RX6, EC 2.1.1.14
  5-methyltetrahydropteroyltri-L-glutamate + L-homocysteine = tetrahydropteroyltri-L-glutamate + L-methionine [RHEA:21196]
  Cofactors: Zn(2+)
  Evidence for the pathway: by sequence model

Sub-pathway: O-succinyl-L-homoserine from L-homoserine
Step 1 of 1: Homoserine O-succinyltransferase, gene metXS (BPSL0197), UniProt Q63YJ0, EC 2.3.1.46
  L-homoserine + succinyl-CoA = O-succinyl-L-homoserine + CoA [RHEA:22008]
  Location: Cytoplasm
  Function: Transfers a succinyl group from succinyl-CoA to L-homoserine, forming succinyl-L-homoserine.
  Evidence for the pathway: by sequence model

Pathway: L-methionine biosynthesis via de novo pathway (amino-acid biosynthesis) in Burkholderia pseudomallei (strain K96243).
